MNXR201309: naringenin 7-O-beta-D-glucoside glucohydrolase

Reaction: (2S)-naringenin 7-O-beta-D-glucoside (MNXM1108310) + H2O (WATER) = beta-D-glucose (MNXM1364060) + (2S)-naringenin (MNXM738152)
Mass and charge balanced.
Compounds:
- (2S)-naringenin 7-O-beta-D-glucoside (MNXM1108310; chebi:28327), C21H22O10, charge 0, SMILES O=C1C[C@@H](C2=CC=C(O)C=C2)OC2=C1C(O)=CC(O[C@@H]1O[C@H](CO)[C@@H](O)[C@H](O)[C@H]1O)=C2
- H2O (WATER; mnx:WATER), H2O, charge 0, SMILES [H]O[H]
- beta-D-glucose (MNXM1364060; chebi:15903), C6H12O6, charge 0, SMILES OC[C@H]1O[C@@H](O)[C@H](O)[C@@H](O)[C@@H]1O
- (2S)-naringenin (MNXM738152; chebi:17846), C15H12O5, charge 0, SMILES O=C1C[C@@H](C2=CC=C(O)C=C2)OC2=CC(O)=CC(O)=C12
EC numbers: 3.2.1.21 (beta-glucosidase)

The same reaction in each source database:
- KEGG R13081 (naringenin 7-O-beta-D-glucoside glucohydrolase): Naringenin 7-O-beta-D-glucoside + H2O <=> Naringenin + beta-D-Glucose
- Rhea 69671: (2S)-naringenin 7-O-beta-D-glucoside + H2O = (2S)-naringenin + beta-D-glucose
